EC 6.2.1.58: isophthalate--CoA ligase

Other names: IPCL
Class: Ligases (EC 6.-.-.-) > Forming carbon-sulfur bonds (EC 6.2.-.-) > Acid--thiol ligases (EC 6.2.1.-)
Reaction catalysed:
- isophthalate + ATP + CoA = isophthalyl-CoA + AMP + diphosphate
Rhea reactions: isophthalate + ATP + CoA = isophthalyl-CoA + AMP + diphosphate (RHEA:61636)
Comments:
- The enzyme, characterized from the bacterium Syntrophorhabdus aromaticivorans, catalyzes the first step in an anaerobic isophthalate degradation pathway.
Pathways recorded on its proteins:
- Aromatic compound metabolism (1)
- Xenobiotic degradation (1)

Swiss-Prot proteins (1 in 1 organisms):
- Syntrophorhabdus aromaticivorans (strain DSM 17771 / JCM 13376 / UI): SynarDRAFT_0375 (P0DYA6)
